Glycerophospholipid Metabolism in Shigella flexneri 2002017 (part 1 of 2)
Subsystem of iSFxv_1172, a genome-scale metabolic model of Shigella flexneri 2002017. It holds 245 reactions and 23 genes.

1. Acyl-(acyl carrier protein):phosphate acyltransferase (C12:0)
   Dodecanoyl-ACP (n-C12:0ACP) + H+ + Phosphate => Acyl carrier protein + Dodecanoly-phosphate (n-C12:0)  (cytosol)
   Genes: acpP and plsX

2. Acyl-phosphate:glycerol-3-phosphate acyltransferase (C12:0)
   Dodecanoly-phosphate (n-C12:0) + Glycerol 3-phosphate => 1-dodecanoyl-sn-glycerol 3-phosphate + H+ + Phosphate  (cytosol)
   Genes: plsY

3. 1-tetradecanoyl-sn-glycerol 3-phosphate O-acyltransferase (n-C12:0), EC 2.3.1.51
   1-dodecanoyl-sn-glycerol 3-phosphate + Dodecanoyl-ACP (n-C12:0ACP) => Acyl carrier protein + 1,2-didodecanoyl-sn-glycerol 3-phosphate  (cytosol)
   Genes: plsC

4. CDP-diacylglycerol synthetase (n-C12:0), EC 2.7.7.41
   CTP + H+ + 1,2-didodecanoyl-sn-glycerol 3-phosphate => CDP-1,2-didodecanoylglycerol + Diphosphate  (cytosol)
   Genes: cdsA

5. CDP-Diacylglycerol pyrophostatase (n-C12:0), EC 3.6.1.26
   CDP-1,2-didodecanoylglycerol + H2O => CMP + 2 H+ + 1,2-didodecanoyl-sn-glycerol 3-phosphate  (cytosol)
   Genes: cdh

6. Phosphatidate phosphatase (n-C12:0)
   H2O + 1,2-didodecanoyl-sn-glycerol 3-phosphate => 1,2-Diacyl-sn-glycerol (didodecanoyl, n-C12:0) + Phosphate  (cytosol)
   Genes: pgpB

7. Diacylglycerol kinase (n-C12:0)
   1,2-Diacyl-sn-glycerol (didodecanoyl, n-C12:0) + ATP => ADP + H+ + 1,2-didodecanoyl-sn-glycerol 3-phosphate  (cytosol)
   Genes: dgkA

8. Phosphatidylglycerol synthase (n-C12:0), EC 2.7.8.5
   CDP-1,2-didodecanoylglycerol + Glycerol 3-phosphate => CMP + H+ + Phosphatidylglycerophosphate (didodecanoyl, n-C12:0)  (cytosol)
   Genes: pgsA

9. Phosphatidylglycerol phosphate phosphatase (n-C14:0), EC 3.1.3.27
   H2O + Phosphatidylglycerophosphate (didodecanoyl, n-C12:0) => Phosphatidylglycerol (didodecanoyl, n-C12:0) + Phosphate  (cytosol)
   Genes: pgpB or pgpA

10. Lysophospholipase L2 (acyltransferase, 2-acyl-glycerophosphoethanolamine, n-C12:0)
   2-Acyl-sn-glycero-3-phosphoethanolamine (n-C12:0) + Phosphatidylglycerol (didodecanoyl, n-C12:0) => Acyl phosphatidylglycerol (n-C12:0) + Sn-Glycero-3-phosphoethanolamine  (cytosol)
   Genes: pldB

11. Glycerophosphodiester phosphodiesterase (Glycerophosphoethanolamine), EC 3.1.4.46, 3.1.4.2
   Sn-Glycero-3-phosphoethanolamine + H2O => Ethanolamine + Glycerol 3-phosphate + H+  (cytosol)
   Genes: ugpQ

12. Acyl-phosphate:glycerol-3-phosphate acyltransferase (C14:0)
   Glycerol 3-phosphate + Tetradecanoyl-phosphate (n-C14:0) => 1-tetradecanoyl-sn-glycerol 3-phosphate + H+ + Phosphate  (cytosol)
   Genes: plsY

13. 1-tetradecanoyl-sn-glycerol 3-phosphate O-acyltransferase (n-C14:0), EC 2.3.1.51
   1-tetradecanoyl-sn-glycerol 3-phosphate + Myristoyl-ACP (n-C14:0ACP) => Acyl carrier protein + 1,2-ditetradecanoyl-sn-glycerol 3-phosphate  (cytosol)
   Genes: plsC

14. CDP-diacylglycerol synthetase (n-C14:0), EC 2.7.7.41
   CTP + H+ + 1,2-ditetradecanoyl-sn-glycerol 3-phosphate => CDP-1,2-ditetradecanoylglycerol + Diphosphate  (cytosol)
   Genes: cdsA

15. CDP-Diacylglycerol pyrophostatase (n-C14:0), EC 3.6.1.26
   CDP-1,2-ditetradecanoylglycerol + H2O => CMP + 2 H+ + 1,2-ditetradecanoyl-sn-glycerol 3-phosphate  (cytosol)
   Genes: cdh

16. Phosphatidate phosphatase (n-C14:0)
   H2O + 1,2-ditetradecanoyl-sn-glycerol 3-phosphate => 1,2-Diacyl-sn-glycerol (ditetradecanoyl, n-C14:0) + Phosphate  (cytosol)
   Genes: pgpB

17. Diacylglycerol kinase (n-C14:0)
   1,2-Diacyl-sn-glycerol (ditetradecanoyl, n-C14:0) + ATP => ADP + H+ + 1,2-ditetradecanoyl-sn-glycerol 3-phosphate  (cytosol)
   Genes: dgkA

18. Phosphatidylglycerol synthase (n-C14:0)
   CDP-1,2-ditetradecanoylglycerol + Glycerol 3-phosphate => CMP + H+ + Phosphatidylglycerophosphate (ditetradecanoyl, n-C14:0)  (cytosol)
   Genes: pgsA

19. Phosphatidylglycerol phosphate phosphatase (n-C14:0)
   H2O + Phosphatidylglycerophosphate (ditetradecanoyl, n-C14:0) => Phosphatidylglycerol (ditetradecanoyl, n-C14:0) + Phosphate  (cytosol)
   Genes: pgpB or pgpA

20. Lysophospholipase L2 (acyltransferase, 2-acyl-glycerophosphoethanolamine, n-C14:0)
   2-Acyl-sn-glycero-3-phosphoethanolamine (n-C14:0) + Phosphatidylglycerol (ditetradecanoyl, n-C14:0) => Acyl phosphatidylglycerol (n-C14:0) + Sn-Glycero-3-phosphoethanolamine  (cytosol)
   Genes: pldB

21. Lysophospholipase L2 (acyltransferase, 2-acyl-glycerophosphoglycerol, n-C14:0)
   2-Acyl-sn-glycero-3-phosphoglycerol (n-C14:0) + Phosphatidylglycerol (ditetradecanoyl, n-C14:0) => Acyl phosphatidylglycerol (n-C14:0) + Glycerophosphoglycerol  (cytosol)
   Genes: pldB

22. Glycerophosphodiester phosphodiesterase (Glycerophosphoglycerol), EC 3.1.4.46
   Glycerophosphoglycerol + H2O => Glycerol 3-phosphate + Glycerol + H+  (cytosol)
   Genes: ugpQ

23. Acyl-phosphate:glycerol-3-phosphate acyltransferase (C14:1)
   Glycerol 3-phosphate + Tetradecanoyl-phosphate (n-C14:1) => 1-tetradec-7-enoyl-sn-glycerol 3-phosphate + H+ + Phosphate  (cytosol)
   Genes: plsY

24. 1-tetradec-7-enoyl-sn-glycerol 3-phosphate O-acyltransferase (n-C14:1), EC 2.3.1.51
   1-tetradec-7-enoyl-sn-glycerol 3-phosphate + Cis-tetradec-7-enoyl-[acyl-carrier protein] (n-C14:1) => Acyl carrier protein + 1,2-ditetradec-7-enoyl-sn-glycerol 3-phosphate  (cytosol)
   Genes: plsC

25. CDP-diacylglycerol synthetase (n-C14:1), EC 2.7.7.41
   CTP + H+ + 1,2-ditetradec-7-enoyl-sn-glycerol 3-phosphate => CDP-1,2-ditetradec-7-enoylglycerol + Diphosphate  (cytosol)
   Genes: cdsA

26. CDP-Diacylglycerol pyrophostatase (n-C14:1), EC 3.6.1.26
   CDP-1,2-ditetradec-7-enoylglycerol + H2O => CMP + 2 H+ + 1,2-ditetradec-7-enoyl-sn-glycerol 3-phosphate  (cytosol)
   Genes: cdh

27. Phosphatidate phosphatase (n-C14:1)
   H2O + 1,2-ditetradec-7-enoyl-sn-glycerol 3-phosphate => 1,2-Diacyl-sn-glycerol (ditetradec-7-enoyl, n-C14:1) + Phosphate  (cytosol)
   Genes: pgpB

28. Diacylglycerol kinase (n-C14:1)
   1,2-Diacyl-sn-glycerol (ditetradec-7-enoyl, n-C14:1) + ATP => ADP + H+ + 1,2-ditetradec-7-enoyl-sn-glycerol 3-phosphate  (cytosol)
   Genes: dgkA

29. Phosphatidylglycerol synthase (n-C14:1)
   CDP-1,2-ditetradec-7-enoylglycerol + Glycerol 3-phosphate => CMP + H+ + Phosphatidylglycerophosphate (ditetradec-7-enoyl, n-C14:1)  (cytosol)
   Genes: pgsA

30. Phosphatidylglycerol phosphate phosphatase (n-C14:1)
   H2O + Phosphatidylglycerophosphate (ditetradec-7-enoyl, n-C14:1) => Phosphatidylglycerol (ditetradec-7-enoyl, n-C14:1) + Phosphate  (cytosol)
   Genes: pgpB or pgpA

31. Lysophospholipase L2 (acyltransferase, 2-acyl-glycerophosphoethanolamine, n-C14:1)
   2-Acyl-sn-glycero-3-phosphoethanolamine (n-C14:1) + Phosphatidylglycerol (ditetradec-7-enoyl, n-C14:1) => Acyl phosphatidylglycerol (n-C14:1) + Sn-Glycero-3-phosphoethanolamine  (cytosol)
   Genes: pldB

32. Lysophospholipase L2 (acyltransferase, 2-acyl-glycerophosphoglycerol, n-C14:1)
   2-Acyl-sn-glycero-3-phosphoglycerol (n-C14:1) + Phosphatidylglycerol (ditetradec-7-enoyl, n-C14:1) => Acyl phosphatidylglycerol (n-C14:1) + Glycerophosphoglycerol  (cytosol)
   Genes: pldB

33. Phosphatidylserine syntase (n-C14:1)
   CDP-1,2-ditetradec-7-enoylglycerol + L-Serine => CMP + H+ + Phosphatidylserine (ditetradec-7-enoyl, n-C14:1)  (cytosol)
   Genes: pssA

34. Phosphatidylserine decarboxylase (n-C14:1)
   H+ + Phosphatidylserine (ditetradec-7-enoyl, n-C14:1) => CO2 + Phosphatidylethanolamine (ditetradec-7-enoyl, n-C14:1)  (cytosol)
   Genes: psd

35. Acyl-phosphate:glycerol-3-phosphate acyltransferase (C16:0)
   Glycerol 3-phosphate + Hexadecanoyl-phosphate (n-C16:0) => 1-hexadecanoyl-sn-glycerol 3-phosphate + H+ + Phosphate  (cytosol)
   Genes: plsY

36. 1-hexadecanoyl-sn-glycerol 3-phosphate O-acyltransferase (n-C16:0), EC 2.3.1.51
   1-hexadecanoyl-sn-glycerol 3-phosphate + Palmitoyl-ACP (n-C16:0ACP) => Acyl carrier protein + 1,2-dihexadecanoyl-sn-glycerol 3-phosphate  (cytosol)
   Genes: plsC

37. CDP-diacylglycerol synthetase (n-C16:0), EC 2.7.7.41
   CTP + H+ + 1,2-dihexadecanoyl-sn-glycerol 3-phosphate => CDP-1,2-dihexadecanoylglycerol + Diphosphate  (cytosol)
   Genes: cdsA

38. CDP-Diacylglycerol pyrophostatase (n-C16:0), EC 3.6.1.26
   CDP-1,2-dihexadecanoylglycerol + H2O => CMP + 2 H+ + 1,2-dihexadecanoyl-sn-glycerol 3-phosphate  (cytosol)
   Genes: cdh

39. Phosphatidate phosphatase (n-C16:0), EC 3.1.3.4
   H2O + 1,2-dihexadecanoyl-sn-glycerol 3-phosphate => 1,2-Diacyl-sn-glycerol (dihexadecanoyl, n-C16:0) + Phosphate  (cytosol)
   Genes: pgpB

40. Diacylglycerol kinase (n-C16:0), EC 2.7.1.107
   1,2-Diacyl-sn-glycerol (dihexadecanoyl, n-C16:0) + ATP => ADP + H+ + 1,2-dihexadecanoyl-sn-glycerol 3-phosphate  (cytosol)
   Genes: dgkA

41. Phosphatidylglycerol synthase (n-C16:0), EC 2.7.8.5
   CDP-1,2-dihexadecanoylglycerol + Glycerol 3-phosphate => CMP + H+ + Phosphatidylglycerophosphate (dihexadecanoyl, n-C16:0)  (cytosol)
   Genes: pgsA

42. Phosphatidylglycerol phosphate phosphatase (n-C16:0), EC 3.1.3.27
   H2O + Phosphatidylglycerophosphate (dihexadecanoyl, n-C16:0) => Phosphatidylglycerol (dihexadecanoyl, n-C16:0) + Phosphate  (cytosol)
   Genes: pgpA or pgpB

43. Lysophospholipase L2 (acyltransferase, 2-acyl-glycerophosphoethanolamine, n-C16:0)
   2-Acyl-sn-glycero-3-phosphoethanolamine (n-C16:0) + Phosphatidylglycerol (dihexadecanoyl, n-C16:0) => Acyl phosphatidylglycerol (n-C16:0) + Sn-Glycero-3-phosphoethanolamine  (cytosol)
   Genes: pldB

44. Lysophospholipase L2 (acyltransferase, 2-acyl-glycerophosphoglycerol, n-C16:0)
   2-Acyl-sn-glycero-3-phosphoglycerol (n-C16:0) + Phosphatidylglycerol (dihexadecanoyl, n-C16:0) => Acyl phosphatidylglycerol (n-C16:0) + Glycerophosphoglycerol  (cytosol)
   Genes: pldB

45. Phosphatidylserine syntase (n-C16:0), EC 2.7.8.8
   CDP-1,2-dihexadecanoylglycerol + L-Serine => CMP + H+ + Phosphatidylserine (dihexadecanoyl, n-C16:0)  (cytosol)
   Genes: pssA

46. Phosphatidylserine decarboxylase (n-C16:0), EC 4.1.1.65
   H+ + Phosphatidylserine (dihexadecanoyl, n-C16:0) => CO2 + Phosphatidylethanolamine (dihexadecanoyl, n-C16:0)  (cytosol)
   Genes: psd

47. Acyl-phosphate:glycerol-3-phosphate acyltransferase (C16:1)
   Glycerol 3-phosphate + Hexadecanoyl-phosphate (n-C16:1) => 1-hexadec-9-enoyl-sn-glycerol 3-phosphate + H+ + Phosphate  (cytosol)
   Genes: plsY

48. 1-hexadec-7-enoyl-sn-glycerol 3-phosphate O-acyltransferase (n-C16:1), EC 2.3.1.51
   1-hexadec-9-enoyl-sn-glycerol 3-phosphate + Cis-hexadec-9-enoyl-[acyl-carrier protein] (n-C16:1) => Acyl carrier protein + 1,2-dihexadec-9-enoyl-sn-glycerol 3-phosphate  (cytosol)
   Genes: plsC

49. CDP-diacylglycerol synthetase (n-C16:1), EC 2.7.7.41
   CTP + H+ + 1,2-dihexadec-9-enoyl-sn-glycerol 3-phosphate => CDP-1,2-dihexadec-9-enoylglycerol + Diphosphate  (cytosol)
   Genes: cdsA

50. CDP-Diacylglycerol pyrophostatase (n-C16:1), EC 3.6.1.26
   CDP-1,2-dihexadec-9-enoylglycerol + H2O => CMP + 2 H+ + 1,2-dihexadec-9-enoyl-sn-glycerol 3-phosphate  (cytosol)
   Genes: cdh

51. Phosphatidate phosphatase (n-C16:1)
   H2O + 1,2-dihexadec-9-enoyl-sn-glycerol 3-phosphate => 1,2-Diacyl-sn-glycerol (dihexadec-9-enoyl, n-C16:1) + Phosphate  (cytosol)
   Genes: pgpB

52. Diacylglycerol kinase (n-C16:1)
   1,2-Diacyl-sn-glycerol (dihexadec-9-enoyl, n-C16:1) + ATP => ADP + H+ + 1,2-dihexadec-9-enoyl-sn-glycerol 3-phosphate  (cytosol)
   Genes: dgkA

53. Phosphatidylglycerol synthase (n-C16:1), EC 2.7.8.5
   CDP-1,2-dihexadec-9-enoylglycerol + Glycerol 3-phosphate => CMP + H+ + Phosphatidylglycerophosphate (dihexadec-9-enoyl, n-C16:1)  (cytosol)
   Genes: pgsA

54. Phosphatidylglycerol phosphate phosphatase (n-C16:1), EC 3.1.3.27
   H2O + Phosphatidylglycerophosphate (dihexadec-9-enoyl, n-C16:1) => Phosphatidylglycerol (dihexadec-9-enoyl, n-C16:1) + Phosphate  (cytosol)
   Genes: pgpB or pgpA

55. Cyclopropane fatty acid synthase (Phosphatidylglycerol, n-C16:0), EC 2.1.1.79
   2 S-Adenosyl-L-methionine + Phosphatidylglycerol (dihexadec-9-enoyl, n-C16:1) => 2 S-Adenosyl-L-homocysteine + Cyclopropane phosphatidylglycerol (dihexadec-9,10-cyclo-anoyl, n-C16:0 cyclo) + 2 H+  (cytosol)
   Genes: cfa

56. Lysophospholipase L2 (acyltransferase, 2-acyl-glycerophosphoethanolamine, n-C16:1)
   2-Acyl-sn-glycero-3-phosphoethanolamine (n-C16:1) + Phosphatidylglycerol (dihexadec-9-enoyl, n-C16:1) => Acyl phosphatidylglycerol (n-C16:1) + Sn-Glycero-3-phosphoethanolamine  (cytosol)
   Genes: pldB

57. Lysophospholipase L2 (acyltransferase, 2-acyl-glycerophosphoglycerol, n-C16:1)
   2-Acyl-sn-glycero-3-phosphoglycerol (n-C16:1) + Phosphatidylglycerol (dihexadec-9-enoyl, n-C16:1) => Acyl phosphatidylglycerol (n-C16:1) + Glycerophosphoglycerol  (cytosol)
   Genes: pldB

58. Phosphatidylserine syntase (n-C16:1), EC 2.7.8.8
   CDP-1,2-dihexadec-9-enoylglycerol + L-Serine => CMP + H+ + Phosphatidylserine (dihexadec-9-enoyl, n-C16:1)  (cytosol)
   Genes: pssA

59. Phosphatidylserine decarboxylase (n-C16:1), EC 4.1.1.65
   H+ + Phosphatidylserine (dihexadec-9-enoyl, n-C16:1) => CO2 + Phosphatidylethanolamine (dihexadec-9enoyl, n-C16:1)  (cytosol)
   Genes: psd

60. Cyclopropane fatty acid synthase (Phosphatidylethanolamine, n-C16:0), EC 2.1.1.79
   2 S-Adenosyl-L-methionine + Phosphatidylethanolamine (dihexadec-9enoyl, n-C16:1) => 2 S-Adenosyl-L-homocysteine + Cyclopropane phosphatidylethanolamine (dihexadec-9,10-cyclo-anoyl, n-C16:0 cyclo) + 2 H+  (cytosol)
   Genes: cfa

61. Acyl-phosphate:glycerol-3-phosphate acyltransferase (C18:0)
   Glycerol 3-phosphate + Octadecanoyl-phosphate (n-C18:0) => 1-octadecanoyl-sn-glycerol 3-phosphate + H+ + Phosphate  (cytosol)
   Genes: plsY

62. 1-octadecanoyl-sn-glycerol 3-phosphate O-acyltransferase (n-C18:0), EC 2.3.1.51
   1-octadecanoyl-sn-glycerol 3-phosphate + Octadecanoyl-ACP (n-C18:0ACP) => Acyl carrier protein + 1,2-dioctadecanoyl-sn-glycerol 3-phosphate  (cytosol)
   Genes: plsC

63. CDP-diacylglycerol synthetase (n-C18:0), EC 2.7.7.41
   CTP + H+ + 1,2-dioctadecanoyl-sn-glycerol 3-phosphate => CDP-1,2-dioctadecanoylglycerol + Diphosphate  (cytosol)
   Genes: cdsA

64. CDP-Diacylglycerol pyrophostatase (n-C18:0), EC 3.6.1.26
   CDP-1,2-dioctadecanoylglycerol + H2O => CMP + 2 H+ + 1,2-dioctadecanoyl-sn-glycerol 3-phosphate  (cytosol)
   Genes: cdh

65. Phosphatidate phosphatase (n-C18:0)
   H2O + 1,2-dioctadecanoyl-sn-glycerol 3-phosphate => 1,2-Diacyl-sn-glycerol (dioctadecanoyl, n-C18:0) + Phosphate  (cytosol)
   Genes: pgpB

66. Diacylglycerol kinase (n-C18:0)
   1,2-Diacyl-sn-glycerol (dioctadecanoyl, n-C18:0) + ATP => ADP + H+ + 1,2-dioctadecanoyl-sn-glycerol 3-phosphate  (cytosol)
   Genes: dgkA

67. Phosphatidylglycerol synthase (n-C18:0), EC 2.7.8.5
   CDP-1,2-dioctadecanoylglycerol + Glycerol 3-phosphate => CMP + H+ + Phosphatidylglycerophosphate (dioctadecanoyl, n-C18:0)  (cytosol)
   Genes: pgsA

68. Phosphatidylglycerol phosphate phosphatase (n-C18:0), EC 3.1.3.27
   H2O + Phosphatidylglycerophosphate (dioctadecanoyl, n-C18:0) => Phosphatidylglycerol (dioctadecanoyl, n-C18:0) + Phosphate  (cytosol)
   Genes: pgpA or pgpB

69. Lysophospholipase L2 (acyltransferase, 2-acyl-glycerophosphoethanolamine, n-C18:0)
   2-Acyl-sn-glycero-3-phosphoethanolamine (n-C18:0) + Phosphatidylglycerol (dioctadecanoyl, n-C18:0) => Acyl phosphatidylglycerol (n-C18:0) + Sn-Glycero-3-phosphoethanolamine  (cytosol)
   Genes: pldB

70. Lysophospholipase L2 (acyltransferase, 2-acyl-glycerophosphoglycerol, n-C18:0)
   2-Acyl-sn-glycero-3-phosphoglycerol (n-C18:0) + Phosphatidylglycerol (dioctadecanoyl, n-C18:0) => Acyl phosphatidylglycerol (n-C18:0) + Glycerophosphoglycerol  (cytosol)
   Genes: pldB

71. Phosphatidylserine syntase (n-C18:0), EC 2.7.8.8
   CDP-1,2-dioctadecanoylglycerol + L-Serine => CMP + H+ + Phosphatidylserine (dioctadecanoyl, n-C18:0)  (cytosol)
   Genes: pssA

72. Phosphatidylserine decarboxylase (n-C18:0), EC 4.1.1.65
   H+ + Phosphatidylserine (dioctadecanoyl, n-C18:0) => CO2 + Phosphatidylethanolamine (dioctadecanoyl, n-C18:0)  (cytosol)
   Genes: psd

73. Acyl-phosphate:glycerol-3-phosphate acyltransferase (C18:1)
   Glycerol 3-phosphate + Octadecanoyl-phosphate (n-C18:1) => 1-octadec-11-enoyl-sn-glycerol 3-phosphate + H+ + Phosphate  (cytosol)
   Genes: plsY

74. 1-octadec-7-enoyl-sn-glycerol 3-phosphate O-acyltransferase (n-C18:1), EC 2.3.1.51
   1-octadec-11-enoyl-sn-glycerol 3-phosphate + Cis-octadec-11-enoyl-[acyl-carrier protein] (n-C18:1) => Acyl carrier protein + 1,2-dioctadec-11-enoyl-sn-glycerol 3-phosphate  (cytosol)
   Genes: plsC

75. CDP-diacylglycerol synthetase (n-C18:1), EC 2.7.7.41
   CTP + H+ + 1,2-dioctadec-11-enoyl-sn-glycerol 3-phosphate => CDP-1,2-dioctadec-11-enoylglycerol + Diphosphate  (cytosol)
   Genes: cdsA

76. CDP-Diacylglycerol pyrophostatase (n-C18:1), EC 3.6.1.26
   CDP-1,2-dioctadec-11-enoylglycerol + H2O => CMP + 2 H+ + 1,2-dioctadec-11-enoyl-sn-glycerol 3-phosphate  (cytosol)
   Genes: cdh

77. Phosphatidate phosphatase (n-C18:1)
   H2O + 1,2-dioctadec-11-enoyl-sn-glycerol 3-phosphate => 1,2-Diacyl-sn-glycerol (dioctadec-11-enoyl, n-C18:1) + Phosphate  (cytosol)
   Genes: pgpB

78. Diacylglycerol kinase (n-C18:1)
   1,2-Diacyl-sn-glycerol (dioctadec-11-enoyl, n-C18:1) + ATP => ADP + H+ + 1,2-dioctadec-11-enoyl-sn-glycerol 3-phosphate  (cytosol)
   Genes: dgkA

79. Phosphatidylglycerol synthase (n-C18:1), EC 2.7.8.5
   CDP-1,2-dioctadec-11-enoylglycerol + Glycerol 3-phosphate => CMP + H+ + Phosphatidylglycerophosphate (dioctadec-11-enoyl, n-C18:1)  (cytosol)
   Genes: pgsA

80. Phosphatidylglycerol phosphate phosphatase (n-C18:1), EC 3.1.3.27
   H2O + Phosphatidylglycerophosphate (dioctadec-11-enoyl, n-C18:1) => Phosphatidylglycerol (dioctadec-11-enoyl, n-C18:1) + Phosphate  (cytosol)
   Genes: pgpB or pgpA

81. Cyclopropane fatty acid synthase (Phosphatidylglycerol, n-C18:0), EC 2.1.1.79
   2 S-Adenosyl-L-methionine + Phosphatidylglycerol (dioctadec-11-enoyl, n-C18:1) => 2 S-Adenosyl-L-homocysteine + Cyclopropane phosphatidylglycerol (dioctadec-11,12-cyclo-anoyl, n-C18:0 cyclo) + 2 H+  (cytosol)
   Genes: cfa

82. Lysophospholipase L2 (acyltransferase, 2-acyl-glycerophosphoethanolamine, n-C18:1)
   2-Acyl-sn-glycero-3-phosphoethanolamine (n-C18:1) + Phosphatidylglycerol (dioctadec-11-enoyl, n-C18:1) => Acyl phosphatidylglycerol (n-C18:1) + Sn-Glycero-3-phosphoethanolamine  (cytosol)
   Genes: pldB

83. Lysophospholipase L2 (acyltransferase, 2-acyl-glycerophosphoglycerol, n-C18:1)
   2-Acyl-sn-glycero-3-phosphoglycerol (n-C18:1) + Phosphatidylglycerol (dioctadec-11-enoyl, n-C18:1) => Acyl phosphatidylglycerol (n-C18:1) + Glycerophosphoglycerol  (cytosol)
   Genes: pldB

84. Phosphatidylserine syntase (n-C18:1), EC 2.7.8.8
   CDP-1,2-dioctadec-11-enoylglycerol + L-Serine => CMP + H+ + Phosphatidylserine (dioctadec-11-enoyl, n-C18:1)  (cytosol)
   Genes: pssA

85. Phosphatidylserine decarboxylase (n-C18:1), EC 4.1.1.65
   H+ + Phosphatidylserine (dioctadec-11-enoyl, n-C18:1) => CO2 + Phosphatidylethanolamine (dioctadec-11-enoyl, n-C18:1)  (cytosol)
   Genes: psd

86. Cyclopropane fatty acid synthase (Phosphatidylethanolamine, n-C18:0), EC 2.1.1.79
   2 S-Adenosyl-L-methionine + Phosphatidylethanolamine (dioctadec-11-enoyl, n-C18:1) => 2 S-Adenosyl-L-homocysteine + Cyclopropane phosphatidylethanolamine (dioctadec-11,12-cyclo-anoyl, n-C18:0 cyclo) + 2 H+  (cytosol)
   Genes: cfa

87. Glycerol-3-phosphate acyltransferase (C12:0), EC 2.3.1.15
   Dodecanoyl-ACP (n-C12:0ACP) + Glycerol 3-phosphate => 1-dodecanoyl-sn-glycerol 3-phosphate + Acyl carrier protein  (cytosol)
   Genes: acpP and plsB

88. Glycerol-3-phosphate acyltransferase (C14:0), EC 2.3.1.15
   Glycerol 3-phosphate + Myristoyl-ACP (n-C14:0ACP) => 1-tetradecanoyl-sn-glycerol 3-phosphate + Acyl carrier protein  (cytosol)
   Genes: acpP and plsB

89. Glycerol-3-phosphate acyltransferase (C14:1), EC 2.3.1.15
   Glycerol 3-phosphate + Cis-tetradec-7-enoyl-[acyl-carrier protein] (n-C14:1) => 1-tetradec-7-enoyl-sn-glycerol 3-phosphate + Acyl carrier protein  (cytosol)
   Genes: acpP and plsB

90. Glycerol-3-phosphate acyltransferase (C16:0), EC 2.3.1.15
   Glycerol 3-phosphate + Palmitoyl-ACP (n-C16:0ACP) => 1-hexadecanoyl-sn-glycerol 3-phosphate + Acyl carrier protein  (cytosol)
   Genes: acpP and plsB

91. Glycerol-3-phosphate acyltransferase (C16:1), EC 2.3.1.15
   Glycerol 3-phosphate + Cis-hexadec-9-enoyl-[acyl-carrier protein] (n-C16:1) => 1-hexadec-9-enoyl-sn-glycerol 3-phosphate + Acyl carrier protein  (cytosol)
   Genes: acpP and plsB

92. Glycerol-3-phosphate acyltransferase (C18:0), EC 2.3.1.15
   Glycerol 3-phosphate + Octadecanoyl-ACP (n-C18:0ACP) => 1-octadecanoyl-sn-glycerol 3-phosphate + Acyl carrier protein  (cytosol)
   Genes: acpP and plsB

93. Glycerol-3-phosphate acyltransferase (C18:1), EC 2.3.1.15
   Glycerol 3-phosphate + Cis-octadec-11-enoyl-[acyl-carrier protein] (n-C18:1) => 1-octadec-11-enoyl-sn-glycerol 3-phosphate + Acyl carrier protein  (cytosol)
   Genes: acpP and plsB

94. Phosphatidylserine syntase (n-C14:0)
   CDP-1,2-ditetradecanoylglycerol + L-Serine => CMP + H+ + Phosphatidylserine (ditetradecanoyl, n-C14:0)  (cytosol)
   Genes: pssA

95. Phosphatidylserine decarboxylase (n-C14:0)
   H+ + Phosphatidylserine (ditetradecanoyl, n-C14:0) => CO2 + Phosphatidylethanolamine (ditetradecanoyl, n-C14:0)  (cytosol)
   Genes: psd

96. Lysophospholipase L2 (acyltransferase, 2-acyl-glycerophosphoglycerol, n-C12:0)
   2-Acyl-sn-glycero-3-phosphoglycerol (n-C12:0) + Phosphatidylglycerol (didodecanoyl, n-C12:0) => Acyl phosphatidylglycerol (n-C12:0) + Glycerophosphoglycerol  (cytosol)
   Genes: pldB

97. Phosphatidylserine syntase (n-C12:0), EC 2.7.8.8
   CDP-1,2-didodecanoylglycerol + L-Serine => CMP + H+ + Phosphatidylserine (didodecanoyl, n-C12:0)  (cytosol)
   Genes: pssA

98. Phosphatidylserine decarboxylase (n-C12:0), EC 4.1.1.65
   H+ + Phosphatidylserine (didodecanoyl, n-C12:0) => CO2 + Phosphatidylethanolamine (didodecanoyl, n-C12:0)  (cytosol)
   Genes: psd

99. Acylphosphatase (C12:0)
   Dodecanoly-phosphate (n-C12:0) + H2O => Dodecanoate (n-C12:0) + 2 H+ + Phosphate  (cytosol)
   Genes: yccX

100. 2-acyl-glycerophospho-ethanolamine acyltransferase (n-C12:0)
   2-Acyl-sn-glycero-3-phosphoethanolamine (n-C12:0) + ATP + Dodecanoate (n-C12:0) => AMP + Phosphatidylethanolamine (didodecanoyl, n-C12:0) + Diphosphate  (cytosol)
   Genes: aas

101. 2-acyl-glycerophospho-glycerol acyltransferase (n-C12:0)
   2-Acyl-sn-glycero-3-phosphoglycerol (n-C12:0) + ATP + Dodecanoate (n-C12:0) => AMP + Phosphatidylglycerol (didodecanoyl, n-C12:0) + Diphosphate  (cytosol)
   Genes: aas

102. Acyl-(acyl carrier protein):phosphate acyltransferase (C14:0)
   H+ + Myristoyl-ACP (n-C14:0ACP) + Phosphate => Acyl carrier protein + Tetradecanoyl-phosphate (n-C14:0)  (cytosol)
   Genes: acpP and plsX

103. Acylphosphatase (C14:0)
   H2O + Tetradecanoyl-phosphate (n-C14:0) => 2 H+ + Phosphate + Tetradecanoate (n-C14:0)  (cytosol)
   Genes: yccX

104. 2-acyl-glycerophospho-ethanolamine acyltransferase (n-C14:0)
   2-Acyl-sn-glycero-3-phosphoethanolamine (n-C14:0) + ATP + Tetradecanoate (n-C14:0) => AMP + Phosphatidylethanolamine (ditetradecanoyl, n-C14:0) + Diphosphate  (cytosol)
   Genes: aas

105. 2-acyl-glycerophospho-glycerol acyltransferase (n-C14:0)
   2-Acyl-sn-glycero-3-phosphoglycerol (n-C14:0) + ATP + Tetradecanoate (n-C14:0) => AMP + Phosphatidylglycerol (ditetradecanoyl, n-C14:0) + Diphosphate  (cytosol)
   Genes: aas

106. Acyl-(acyl carrier protein):phosphate acyltransferase (C14:1)
   H+ + Phosphate + Cis-tetradec-7-enoyl-[acyl-carrier protein] (n-C14:1) => Acyl carrier protein + Tetradecanoyl-phosphate (n-C14:1)  (cytosol)
   Genes: acpP and plsX

107. Acylphosphatase (C14:1)
   H2O + Tetradecanoyl-phosphate (n-C14:1) => 2 H+ + Phosphate + Tetradecenoate (n-C14:1)  (cytosol)
   Genes: yccX

108. 2-acyl-glycerophospho-ethanolamine acyltransferase (n-C14:1)
   2-Acyl-sn-glycero-3-phosphoethanolamine (n-C14:1) + ATP + Tetradecenoate (n-C14:1) => AMP + Phosphatidylethanolamine (ditetradec-7-enoyl, n-C14:1) + Diphosphate  (cytosol)
   Genes: aas

109. 2-acyl-glycerophospho-glycerol acyltransferase (n-C14:1)
   2-Acyl-sn-glycero-3-phosphoglycerol (n-C14:1) + ATP + Tetradecenoate (n-C14:1) => AMP + Phosphatidylglycerol (ditetradec-7-enoyl, n-C14:1) + Diphosphate  (cytosol)
   Genes: aas

110. Acyl-(acyl carrier protein):phosphate acyltransferase (C16:0)
   H+ + Palmitoyl-ACP (n-C16:0ACP) + Phosphate => Acyl carrier protein + Hexadecanoyl-phosphate (n-C16:0)  (cytosol)
   Genes: acpP and plsX

111. Acylphosphatase (C16:0)
   H2O + Hexadecanoyl-phosphate (n-C16:0) => 2 H+ + Hexadecanoate (n-C16:0) + Phosphate  (cytosol)
   Genes: yccX

112. 2-acyl-glycerophospho-ethanolamine acyltransferase (n-C16:0), EC 2.3.1.40
   2-Acyl-sn-glycero-3-phosphoethanolamine (n-C16:0) + ATP + Hexadecanoate (n-C16:0) => AMP + Phosphatidylethanolamine (dihexadecanoyl, n-C16:0) + Diphosphate  (cytosol)
   Genes: aas

113. 2-acyl-glycerophospho-glycerol acyltransferase (n-C16:0)
   2-Acyl-sn-glycero-3-phosphoglycerol (n-C16:0) + ATP + Hexadecanoate (n-C16:0) => AMP + Phosphatidylglycerol (dihexadecanoyl, n-C16:0) + Diphosphate  (cytosol)
   Genes: aas

114. Acyl-(acyl carrier protein):phosphate acyltransferase (C16:1)
   H+ + Cis-hexadec-9-enoyl-[acyl-carrier protein] (n-C16:1) + Phosphate => Acyl carrier protein + Hexadecanoyl-phosphate (n-C16:1)  (cytosol)
   Genes: acpP and plsX

115. Acylphosphatase (C16:1)
   H2O + Hexadecanoyl-phosphate (n-C16:1) => 2 H+ + Hexadecenoate (n-C16:1) + Phosphate  (cytosol)
   Genes: yccX

116. 2-acyl-glycerophospho-ethanolamine acyltransferase (n-C16:1)
   2-Acyl-sn-glycero-3-phosphoethanolamine (n-C16:1) + ATP + Hexadecenoate (n-C16:1) => AMP + Phosphatidylethanolamine (dihexadec-9enoyl, n-C16:1) + Diphosphate  (cytosol)
   Genes: aas

117. 2-acyl-glycerophospho-glycerol acyltransferase (n-C16:1)
   2-Acyl-sn-glycero-3-phosphoglycerol (n-C16:1) + ATP + Hexadecenoate (n-C16:1) => AMP + Phosphatidylglycerol (dihexadec-9-enoyl, n-C16:1) + Diphosphate  (cytosol)
   Genes: aas

118. Acyl-(acyl carrier protein):phosphate acyltransferase (C18:0)
   H+ + Octadecanoyl-ACP (n-C18:0ACP) + Phosphate => Acyl carrier protein + Octadecanoyl-phosphate (n-C18:0)  (cytosol)
   Genes: acpP and plsX

119. Acylphosphatase (C18:0)
   H2O + Octadecanoyl-phosphate (n-C18:0) => 2 H+ + Octadecanoate (n-C18:0) + Phosphate  (cytosol)
   Genes: yccX

120. 2-acyl-glycerophospho-ethanolamine acyltransferase (n-C18:0), EC 2.3.1.40
   2-Acyl-sn-glycero-3-phosphoethanolamine (n-C18:0) + ATP + Octadecanoate (n-C18:0) => AMP + Phosphatidylethanolamine (dioctadecanoyl, n-C18:0) + Diphosphate  (cytosol)
   Genes: aas

121. 2-acyl-glycerophospho-glycerol acyltransferase (n-C18:0)
   2-Acyl-sn-glycero-3-phosphoglycerol (n-C18:0) + ATP + Octadecanoate (n-C18:0) => AMP + Phosphatidylglycerol (dioctadecanoyl, n-C18:0) + Diphosphate  (cytosol)
   Genes: aas

122. Acyl-(acyl carrier protein):phosphate acyltransferase (C18:1)
   H+ + Cis-octadec-11-enoyl-[acyl-carrier protein] (n-C18:1) + Phosphate => Acyl carrier protein + Octadecanoyl-phosphate (n-C18:1)  (cytosol)
   Genes: acpP and plsX

123. Acylphosphatase (C18:1)
   H2O + Octadecanoyl-phosphate (n-C18:1) => 2 H+ + Octadecenoate (n-C18:1) + Phosphate  (cytosol)
   Genes: yccX

124. 2-acyl-glycerophospho-ethanolamine acyltransferase (n-C18:1)
   2-Acyl-sn-glycero-3-phosphoethanolamine (n-C18:1) + ATP + Octadecenoate (n-C18:1) => AMP + Phosphatidylethanolamine (dioctadec-11-enoyl, n-C18:1) + Diphosphate  (cytosol)
   Genes: aas